ModelSEED biochemistry: reactions without an EC number (Secondary Database) (part 9 of 15)

2686 reactions.

rxn12276 | acyl coa transferase (c16:1(c7)) | ATP + CoA + cis-hexadec-7-enoate <=> PPi + AMP + cis-hexadec-7-enoyl-coa | not balanced as written (CPDFORMERROR)
rxn12278 | enoyl-coa hydratase (c18:1(c9)) | H2O + trans,cis-octadec-2,9-enoyl-coa <=> cis-3-hydroxyoctadec-9-enoyl-coa | not balanced as written (CPDFORMERROR)
rxn12279 | hydroxyacyl-coa dehydrogenase (c18:1(c9)) | NAD + cis-3-hydroxyoctadec-9-enoyl-coa <=> NADH + cis-3-oxooctadec-9-enoyl-coa | not balanced as written (CPDFORMERROR)
rxn12280 | 3oxoacyl-coa thiolase (c18:1(c9)) | CoA + cis-3-oxooctadec-9-enoyl-coa <=> Acetyl-CoA + cis-hexadec-7-enoyl-coa | not balanced as written (CPDFORMERROR)
rxn12281 | acyl-coa dehydrogenase (c18:1(c9)) | FAD + cis-octadec-9-enoyl-coa <=> FADH2 + trans,cis-octadec-2,9-enoyl-coa | not balanced as written (CPDFORMERROR)
rxn12283 | enoyl-coa hydratase (c5:0) | H2O + trans-pent-2-enoyl-coa <=> 3-hydroxypentanoyl-coa | not balanced as written (CPDFORMERROR)
rxn12284 | hydroxyacyl-coa dehydrogenase (c5:0) | NAD + 3-hydroxypentanoyl-coa <=> NADH + 3-oxopentanoyl-coa | not balanced as written (CPDFORMERROR)
rxn12285 | 3oxoacyl-coa thiolase (c5:0) | CoA + 3-oxopentanoyl-coa <=> Acetyl-CoA + Propionyl-CoA | not balanced as written (CPDFORMERROR)
rxn12286 | acyl-coa dehydrogenase (c5:0) | FAD + Pentanoyl-CoA <=> FADH2 + trans-pent-2-enoyl-coa | not balanced as written (CPDFORMERROR)
rxn12289 | enoyl-coa hydratase (c6:1(c4)) | H2O + trans,trans-hex-2,4-enoyl-coa <=> trans-3-hydroxyhex-4-enoyl-coa | not balanced as written (CPDFORMERROR)
rxn12290 | hydroxyacyl-coa dehydrogenase (c6:1(c4)) | NAD + trans-3-hydroxyhex-4-enoyl-coa <=> NADH + trans-3-oxohex-4-enoyl-coa | not balanced as written (CPDFORMERROR)
rxn12291 | 3oxoacyl-coa thiolase (c6:1(c4)) | CoA + trans-3-oxohex-4-enoyl-coa <=> Acetyl-CoA + Crotonyl-CoA | not balanced as written (MI:C:21/H:33/N:7/O:12/P:3/S:1|CI:-1)
rxn12292 | acyl coa transferase (c6:2(c2,c4)) | ATP + CoA + sorbate <=> PPi + AMP + trans,trans-hex-2,4-enoyl-coa | not balanced as written (CPDFORMERROR)
rxn12293 | d-lactate dehydrogenase, fad | Pyruvate + FADH2 => FAD + D-Lactate
rxn12294 | lactate oxidation | L-Lactate + Q <=> Pyruvate + QH2
rxn12297 | ethylsalicylate esterase | H2O + ethylsalicylate <=> H+ + Ethanol + SALC
rxn12298 | salicyl alcohol dehydrogenase | NAD + Saligenin <=> NADH + H+ + Salicylaldehyde | dG'0 6.9 +/- 0.3 kcal/mol (eQuilibrator)
rxn12299 | salicylacetate esterase | Acetate + Saligenin => H2O + Aspirin | not balanced as written (MI:H:2/O:-1)
rxn12302 | tricarballylate dehydrogenase | Q + tricarballylate <=> cis-Aconitate + QH2
rxn12304 | generic free fatty acid assembly | 0.28 Palmitate + 0.09 Oleate + 0.056 Myristic acid + 0.574 cis-hexadec-7-enoate <=> 0.2556 generic fatty acid chain for free molecules (mass) | not balanced as written (CPDFORMERROR)
rxn12305 | generic lps assembly | kdo2-lipid a + generic udp-polysaccharide <=> UDP + 3.005 LPS | not balanced as written (CPDFORMERROR)
rxn12307 | generic phospholipid assembly | 0.735 Phosphatidylethanolamine + 0.116 Phosphatidylglycerol + 0.149 Cardiolipin <=> 0.8359 generic phospholipid (mass) | not balanced as written (CPDFORMERROR)
rxn12308 | 2enoyl-acp isomerase (c12:0) | (2E)-Dodecenoyl-[acp] <=> cis-dodec-3-enoyl-acp | not balanced as written (CPDFORMERROR)
rxn12309 | 2enoyl-acp reductase (c14:0) | NADH + (2E)-Tetradecenoyl-CoA <=> NAD + Myristoyl-ACP | not balanced as written (MI:C:-10/H:-9/N:-5/O:-9/P:-2/R:1|CI:3)
rxn12310 | 3hydroxyacyl-acp dehydratase (c14:0) | HMA <=> H2O + (2E)-Tetradecenoyl-CoA | not balanced as written (MI:C:10/H:11/N:5/O:9/P:2/R:-1|CI:-3)
rxn12311 | 2enoyl-acp reductase (c14:1(c5)) | NADH + trans,cis-tetradec-2,4-enoyl-acp <=> NAD + cis-tetradec-4-enoyl-acp | not balanced as written (CPDFORMERROR)
rxn12312 | 3hydroxyacyl-acp dehydratase (c14:1(c5)) | cis-3-hydroxytetradec-4-enoyl-acp <=> H2O + trans,cis-tetradec-2,4-enoyl-acp | not balanced as written (CPDFORMERROR)
rxn12313 | 3oxoacyl-acp reductase (c14:1(c5)) | NADPH + cis-3-oxotetradec-4-enoyl-acp <=> NADP + cis-3-hydroxytetradec-4-enoyl-acp | not balanced as written (CPDFORMERROR)
rxn12314 | 3oxoacyl-acp synthase (c14:1(c5)) | Malonyl-acyl-carrierprotein- + cis-dodec-3-enoyl-acp <=> CO2 + ACP + cis-3-oxotetradec-4-enoyl-acp | not balanced as written (CPDFORMERROR)
rxn12315 | acyl-coa thiolase (c14:1(c5)) | H2O + cis-tetradec-4-enoyl-coa <=> CoA + cis-tetradec-4-enoate | not balanced as written (CPDFORMERROR)
rxn12316 | 2enoyl-acp reductase (c16:1(c7)) | NADH + trans,cis-hexadec-2,7-enoyl-acp <=> NAD + cis-hexadec-7-enoyl-acp | not balanced as written (CPDFORMERROR)
rxn12317 | 3hydroxyacyl-acp dehydratase (c16:1(c7)) | cis-3-hydroxyhexadec-7-enoyl-acp <=> H2O + trans,cis-hexadec-2,7-enoyl-acp | not balanced as written (CPDFORMERROR)
rxn12318 | 3oxoacyl-acp reductase (c16:1(c7)) | NADPH + cis-3-oxohexadec-7-enoyl-acp <=> NADP + cis-3-hydroxyhexadec-7-enoyl-acp | not balanced as written (CPDFORMERROR)
rxn12319 | 3oxoacyl-acp synthase (c16:1(c7)) | Malonyl-acyl-carrierprotein- + cis-tetradec-4-enoyl-acp <=> CO2 + ACP + cis-3-oxohexadec-7-enoyl-acp | not balanced as written (CPDFORMERROR)
rxn12320 | acyl-acp hydrolase (c16:1(c7)) | H2O + cis-hexadec-7-enoyl-acp <=> ACP + cis-hexadec-7-enoate | not balanced as written (CPDFORMERROR)
rxn12321 | acyl-coa thiolase (c16:1(c7)) | H2O + cis-hexadec-7-enoyl-coa <=> CoA + cis-hexadec-7-enoate | not balanced as written (CPDFORMERROR)
rxn12322 | 2enoyl-acp reductase (c18:0) | NADH + (2E)-Octadecenoyl-[acp] <=> NAD + octadenoyl-acp | not balanced as written (CPDFORMERROR)
rxn12323 | acyl-acp hydrolase (c18:0) | H2O + octadenoyl-acp <=> ocdca + ACP | not balanced as written (CPDFORMERROR)
rxn12324 | 2enoyl-acp reductase (c18:1(c9)) | NADH + trans,cis-octadec-2,9-enoyl-acp <=> NAD + cis-octadec-9-enoyl-acp | not balanced as written (CPDFORMERROR)
rxn12325 | 3hydroxyacyl-acp dehydratase (c18:1(c9)) | cis-3-hydroxyoctadec-9-enoyl-acp <=> H2O + trans,cis-octadec-2,9-enoyl-acp | not balanced as written (CPDFORMERROR)
rxn12326 | 3oxoacyl-acp reductase (c18:1(c9)) | NADPH + cis-3-oxooctadec-9-enoyl-acp <=> NADP + cis-3-hydroxyoctadec-9-enoyl-acp | not balanced as written (CPDFORMERROR)
rxn12327 | 3oxoacyl-acp synthase (c18:1(c9)) | Malonyl-acyl-carrierprotein- + cis-hexadec-7-enoyl-acp <=> CO2 + ACP + cis-3-oxooctadec-9-enoyl-acp | not balanced as written (CPDFORMERROR)
rxn12328 | acyl-acp hydrolase (c18:1(c9)) | H2O + cis-octadec-9-enoyl-acp <=> Oleate + ACP | not balanced as written (CPDFORMERROR)
rxn12330 | generic hydroxyacyl-acp of lps assembly | 0.56 D-3-Hydroxydodecanoyl-[acp] + 0.44 HMA <=> 3-hydroxyacyl-acp | not balanced as written (CPDFORMERROR)
rxn12331 | generic acyl acp of lps assembly | 0.62 Dodecanoyl-ACP + 0.18 hexadecanoyl-acp + 0.1 octadenoyl-acp + 0.1 cis-octadec-9-enoyl-acp <=> generic acyl-acp for lipopolysaccharides | not balanced as written (CPDFORMERROR)
rxn12332 | acyl acyltransferase | kdo2-lipid iva + 2 generic acyl-acp for lipopolysaccharides <=> kdo2-lipid a + 2 ACP | not balanced as written (CPDFORMERROR)
rxn12333 | udp-3-o-[3-hydroxylauroyl] glucosamine n-acyltransferase | UDP-3-O-(beta-hydroxymyristoyl)-D-glucosamine + 3-hydroxyacyl-acp <=> UDP-2,3-bis(3-hydroxytetradecanoyl)glucosamine + ACP | not balanced as written (CPDFORMERROR)
rxn12334 | acyl-[acyl-carrier-protein]--udp-n-acetylglucosamine o-acyltransferase | UDP-N-acetylglucosamine + 3-hydroxyacyl-acp <=> UDP-3-O-(beta-hydroxymyristoyl)-N-acetylglucosamine + ACP | not balanced as written (CPDFORMERROR)
rxn12335 | generic udp-polysaccharide of lps assembly | 1.67 UDP-glucose + 1.66 GDP-mannose + 1.67 dTDP-rhamnose <=> 0.67 UDP + 1.66 GDP + 1.67 dTDP + generic udp-polysaccharide | not balanced as written (MI:C:-32/H:-55/O:-30.330/P:-2|CI:-3)
rxn12336 | lipoate synthase | 2 S-Adenosyl-L-methionine + Octanoyl-ACP <=> 2 L-Methionine + 2 5'-Deoxyadenosine + Lipoyl-ACP | not balanced as written (MI:C:-11/H:-21/N:-2/O:-7/P:-1/S:2)
rxn12337 | glycerol-3-phosphate acyltransferase | 1-Acyl-sn-glycerol 3-phosphate + generic acyl-acp for phospholipids <=> 1,2-diacyl-sn-glycerol 3-phosphate + ACP | not balanced as written (CPDFORMERROR)
rxn12338 | generic acyl acp of phospholipids assembly | 0.1 hexadecanoyl-acp + 0.2 cis-hexadec-7-enoyl-acp + 0.1 octadenoyl-acp + 0.6 cis-octadec-9-enoyl-acp <=> generic acyl-acp for phospholipids | not balanced as written (CPDFORMERROR)
rxn12339 | glycerol-3-phosphate acyltransferase | Glycerol-3-phosphate + generic acyl-acp for phospholipids <=> 1-Acyl-sn-glycerol 3-phosphate + ACP | not balanced as written (CPDFORMERROR)
rxn12340 | generic free polysaccharides synthesis | generic udp-polysaccharide <=> UDP + 0.8 generic free polysaccharide (mass) | not balanced as written (CPDFORMERROR)
rxn12341 | glycerol-3-phosphate acyltransferase | 1-Acyl-sn-glycerol 3-phosphate + generic acyl-acp for triacylglycerols <=> 1,2-diacyl-sn-glycerol 3-phosphate + ACP | not balanced as written (CPDFORMERROR)
rxn12342 | generic acyl-acp of triacylglycerol assembly | 0.022 Myristoyl-ACP + 0.717 hexadecanoyl-acp + 0.052 cis-hexadec-7-enoyl-acp + 0.06 octadenoyl-acp + 0.149 cis-octadec-9-enoyl-acp <=> generic acyl-acp for triacylglycerols | not balanced as written (CPDFORMERROR)
rxn12343 | generic acyl-coa of triacylglycerol assembly | 0.717 Palmitoyl-CoA + 0.06 strcoa + 0.022 Myristoyl-CoA + 0.052 cis-hexadec-7-enoyl-coa + 0.149 cis-octadec-9-enoyl-coa <=> generic acyl-coa for triacylglycerols | not balanced as written (CPDFORMERROR)
rxn12344 | generic fatty acid of triacylglycerol assembly | 0.717 Palmitate + 0.149 Oleate + 0.06 ocdca + 0.022 Myristic acid + 0.052 cis-hexadec-7-enoate <=> generic fatty acid chain of triacylglycerol | not balanced as written (CPDFORMERROR)
rxn12345 | diacylglycerol o-acyltransferase | 1,2-Diacyl-sn-glycerol + generic acyl-coa for triacylglycerols <=> CoA + Triglyceride | not balanced as written (CPDFORMERROR)
rxn12346 | glycerol-3-phosphate acyltransferase | Glycerol-3-phosphate + generic acyl-acp for triacylglycerols <=> 1-Acyl-sn-glycerol 3-phosphate + ACP | not balanced as written (CPDFORMERROR)
rxn12348 | triacylglycerol lipase | H2O + Triglyceride <=> 1,2-Diacyl-sn-glycerol + generic fatty acid chain of triacylglycerol | not balanced as written (CPDFORMERROR)
rxn12349 | generic acyl-coa of wax assembly | 0.24 Palmitoyl-CoA + 0.315 cis-hexadec-7-enoyl-coa + 0.445 cis-octadec-9-enoyl-coa <=> generic acyl-coa for wax esters | not balanced as written (CPDFORMERROR)
rxn12350 | generic acyl-alcohol of wax assembly | 0.052 Hexadecanol + 0.475 cis-hexadec-7-enol + 0.473 cis-octadec-9-enol <=> generic acyl alcohol for wax esters | not balanced as written (CPDFORMERROR)
rxn12351 | generic fatty acid of wax assembly | 0.24 Palmitate + 0.445 Oleate + 0.315 cis-hexadec-7-enoate <=> generic fatty acid chain coming from wax ester degradation | not balanced as written (CPDFORMERROR)
rxn12353 | long chain aldehyde reductase (c16:1(c7)) | NADH + cis-hexadec-7-enal <=> NAD + cis-hexadec-7-enol | not balanced as written (CPDFORMERROR)
rxn12354 | fatty acyl-coa reductase (c16:1(c7)) | NADPH + cis-hexadec-7-enoyl-coa <=> NADP + CoA + cis-hexadec-7-enal | not balanced as written (CPDFORMERROR)
rxn12355 | long chain aldehyde reductase (c18:1(c9)) | NADH + cis-octadec-9-enal <=> NAD + cis-octadec-9-enol | not balanced as written (CPDFORMERROR)
rxn12356 | fatty acyl-coa reductase (c18:1(c9)) | NADPH + cis-octadec-9-enoyl-coa <=> NADP + CoA + cis-octadec-9-enal | not balanced as written (CPDFORMERROR)
rxn12357 | carboxylesterase | H2O + generic wax esters <=> generic acyl alcohol for wax esters + generic fatty acid chain coming from wax ester degradation | not balanced as written (CPDFORMERROR)
rxn12358 | conversion to "mass" metabolite of wax | generic wax esters <=> 0.5013 generic wax esters (mass) | not balanced as written (CPDFORMERROR)
rxn12359 | wax ester synthase | generic acyl-coa for wax esters + generic acyl alcohol for wax esters <=> CoA + generic wax esters | not balanced as written (CPDFORMERROR)
rxn12360 | dna synthesis reaction | 1.37 ATP + 0.298 dATP + 0.202 dGTP + 0.202 dCTP + 0.298 TTP <=> 1.37 ADP + 1.37 Phosphate + PPi + 0.3087 DNA | not balanced as written (MI:C:-5.168/H:-2.828/N:-3.702/O:-0.617/P:-0.383/R:0.926|CI:-0.987)
rxn12361 | rna synthesis reaction | 0.62 ATP + 0.222 GTP + 0.299 CTP + 0.259 UTP <=> 0.4 ADP + 0.4 Phosphate + PPi + 0.319 mRNA | not balanced as written (CPDFORMERROR)
rxn12362 | phosphoribosylaminoimidazole carboxylase, atpase subunit | H2O + ATP + CO2 + AIR <=> ADP + Phosphate + 3 H+ + 5-phosphoribosyl-5-carboxyaminoimidazole
rxn12462 | Unbranched cardiolipin synthesis | 0.0002469 Palmitoylcardiolipin (B. subtilis) + 0.0002693 Myristoylcardiolipin (B. subtilis) + 0.000228 Stearoylcardiolipin (B. subtilis) <=> Unbranched cardiolipin | not balanced as written (CPDFORMERROR)
rxn12463 | Isobranched carbiolipin synthesis | 0.0002371 Isoheptadecanoylcardiolipin (B. subtilis) + 0.0002576 Isopentadecanoylcardiolipin (B. subtilis) + 0.0002469 Isohexadecanoylcardiolipin (B. subtilis) <=> Isobranched carbiolipin | not balanced as written (MI:C:5.946/H:8.896/N:2/O:4.987/P:-0.001|CI:-0.999)
rxn12464 | Anteisobranched cardiolipin synthesis | 0.0003556 Anteisoheptadecanoylcardiolipin (B. subtilis) + 0.0003864 Anteisopentadecanoylcardiolipin (B. subtilis) <=> Anteisobranched cardiolipin | not balanced as written (CPDFORMERROR)
rxn12465 | Unbranched phosphatidylethanolamine synthesis | 0.0005249 phosphatidylethanolamine ditetradecanoyl + 0.0004824 phosphatidylethanolamine dihexadecanoyl + 0.0004462 phosphatidylethanolamine dioctadecanoyl <=> Unbranched phosphatidylethanolamine | not balanced as written (CPDFORMERROR)
rxn12466 | Isobranched phosphatidylethanolamine synthesis | 0.0003477 Diisoheptadecanoylphosphatidylethanolamine + 0.0003937 Diisotetradecanoylphosphatidylethanolamine + 0.0003771 Diisopentadecanoylphosphatidylethanolamine + 0.0003618 Diisohexadecanoylphosphatidylethanolamine <=> Isobranched phosphatidylethanolamine | not balanced as written (CPDFORMERROR)
rxn12467 | Anteisobranched phosphatidylethanolamine synthesis | 0.0006954 Dianteisoheptadecanoylphosphatidylethanolamine + 0.0007541 Dianteisopentadecanoylphosphatidylethanolamine <=> Anteisobranched phosphatidylethanolamine | not balanced as written (MI:C:14.946/H:26.893/N:1.999/O:7.988/P:0.999/R:1/S:1|CI:-1)
rxn12468 | Unbranched phosphatidylglycerol synthesis | 0.0005013 Phosphatidylglycerol ditetradecanoyl + 0.0004623 Phosphatidylglycerol dihexadecanoyl + 0.000429 Phosphatidylglycerol dioctadecanoyl <=> Unbranched phosphatidylglycerol | not balanced as written (MI:C:22.947/H:40.898/N:2/O:7.986/P:0.999/R:1/S:1|CI:-0.999)
rxn12469 | Isobranched phosphatidylglycerol synthesis | 0.0003338 Diisoheptadecanoylphosphatidylglycerol + 0.0003759 Diisotetradecanoylphosphatidylglycerol + 0.0003608 Diisopentadecanoylphosphatidylglycerol + 0.0003467 Diisohexadecanoylphosphatidylglycerol <=> Isobranched phosphatidylglycerol | not balanced as written (MI:C:20.948/H:36.898/N:2/O:7.986/P:0.999/R:1/S:1|CI:-0.999)
rxn12470 | Anteisobranched phosphatidylglycerol synthesis | 0.0006676 Dianteisoheptadecanoylphosphatidylglycerol + 0.0007215 Dianteisopentadecanoylphosphatidylglycerol <=> Anteisobranched phosphatidylglycerol | not balanced as written (MI:C:56.947/H:107.897/O:16.986/P:1.999|CI:-1.999)
rxn12471 | Unbranched, unsubstituted lipoteichoic acid synthesis | 7.3e-05 Palmitoyllipoteichoic acid (n=24), linked, unsubstituted + 7.39e-05 Myristoyllipoteichoic acid (n=24), linked, unsubstituted + 7.22e-05 Stearoyllipoteichoic acid (n=24), linked, unsubstituted <=> Unbranched, unsubstituted lipoteichoic acid | not balanced as written (MI:C:72.974/H:139.949/O:16.970/P:1.995|CI:-1.995)
rxn12472 | Isobranched, unsubstituted lipoteichoic acid synthesis | 5.44e-05 Isoheptadecanoyllipoteichoic acid (n=24), linked, unsubstituted + 5.55e-05 Isotetradecanoyllipoteichoic acid (n=24), linked, unsubstituted + 5.51e-05 Isopentadecanoyllipoteichoic acid (n=24), linked, unsubstituted + 5.48e-05 Isohexadecanoyllipoteichoic acid (n=24), linked, unsubstituted <=> Isobranched, unsubstituted lipoteichoic acid | not balanced as written (MI:C:72.974/H:131.949/O:16.970/P:1.995|CI:-1.995)
rxn12473 | Anteisobranched, unsubstituted lipoteichoic acid synthesis | 0.0001089 Anteisoheptadecanoyllipoteichoic acid (n=24), linked, unsubstituted + 0.0001102 Anteisopentadecanoyllipoteichoic acid (n=24), linked, unsubstituted <=> Anteisobranched, unsubstituted lipoteichoic acid | not balanced as written (MI:C:80.974/H:155.949/O:16.970/P:1.995|CI:-1.995)
rxn12474 | Unbranched, glucose lipoteichoic acid synthesis | 3.94e-05 Palmitoyllipoteichoic acid (n=24), linked, glucose substituted + 3.97e-05 Myristoyllipoteichoic acid (n=24), linked, glucose substituted + 3.92e-05 Stearoyllipoteichoic acid (n=24), linked, glucose substituted <=> Unbranched, glucose lipoteichoic acid | not balanced as written (MI:C:80.969/H:147.944/O:16.970/P:1.997|CI:-1.997)
rxn12475 | Isobranched, glucose lipoteichoic acid synthesis | 2.95e-05 Isoheptadecanoyllipoteichoic acid (n=24), linked, glucose substituted + 2.98e-05 Isotetradecanoyllipoteichoic acid (n=24), linked, glucose substituted + 2.97e-05 Isopentadecanoyllipoteichoic acid (n=24), linked, glucose substituted + 2.96e-05 Isohexadecanoyllipoteichoic acid (n=24), linked, glucose substituted <=> Isobranched, glucose lipoteichoic acid | not balanced as written (MI:C:38.969/H:72.944/N:1/O:7.970/P:0.997|CI:-0.997)
rxn12476 | Anteisobranched, glucose lipoteichoic acid synthesis | 5.9e-05 Anteisoheptadecanoyllipoteichoic acid (n=24), linked, glucose substituted + 5.94e-05 Anteisopentadecanoyllipoteichoic acid (n=24), linked, glucose substituted <=> Anteisobranched, glucose lipoteichoic acid | not balanced as written (MI:C:42.969/H:80.944/N:1/O:7.970/P:0.997|CI:-0.997)
rxn12477 | Unbranched, N-acetyl-D-glucosamine lipoteichoic acid synthesis | 3.53e-05 Palmitoyllipoteichoic acid (n=24), linked, N-acetyl-D-glucosamine + 3.55e-05 Myristoyllipoteichoic acid (n=24), linked, N-acetyl-D-glucosamine + 3.51e-05 Stearoyllipoteichoic acid (n=24), linked, N-acetyl-D-glucosamine <=> Unbranched, N-acetyl-D-glucosamine lipoteichoic acid | not balanced as written (MI:C:39.967/H:73.942/N:-0.003/O:9.973/P:0.997|CI:-0.997)
rxn12478 | Isobranched, N-acetyl-D-glucosamine lipoteichoic acid synthesis | 2.64e-05 Isoheptadecanoyllipoteichoic acid (n=24), linked, N-acetyl-D-glucosamine + 2.67e-05 Isotetradecanoyllipoteichoic acid (n=24), linked, N-acetyl-D-glucosamine + 2.66e-05 Isopentadecanoyllipoteichoic acid (n=24), linked, N-acetyl-D-glucosamine + 2.65e-05 Isohexadecanoyllipoteichoic acid (n=24), linked, N-acetyl-D-glucosamine <=> Isobranched, N-acetyl-D-glucosamine lipoteichoic acid | not balanced as written (MI:C:43.967/H:81.942/N:-0.003/O:9.973/P:0.997|CI:-0.997)
rxn12479 | Anteisobranched, N-acetyl-D-glucosamine lipoteichoic acid synthesis | 5.28e-05 Anteisoheptadecanoyllipoteichoic acid (n=24), linked, N-acetyl-D-glucosamine + 5.31e-05 Anteisopentadecanoyllipoteichoic acid (n=24), linked, N-acetyl-D-glucosamine <=> Anteisobranched, N-acetyl-D-glucosamine lipoteichoic acid | not balanced as written (MI:C:20.967/H:38.942/N:1.997/O:7.973/P:0.997/R:1/S:1|CI:-0.997)
rxn12480 | Unbranched, D-alanine lipoteichoic acid synthesis | 5.32e-05 Palmitoyllipoteichoic acid (n=24), linked, D-alanine substituted + 5.37e-05 Myristoyllipoteichoic acid (n=24), linked, D-alanine substituted + 5.27e-05 Stearoyllipoteichoic acid (n=24), linked, D-alanine substituted <=> Unbranched, D-alanine lipoteichoic acid | not balanced as written (MI:C:26.970/H:48.944/N:1.996/O:7.975/P:0.996/R:1/S:1|CI:-0.996)
rxn12481 | Isobranched, D-alanine lipoteichoic acid synthesis | 3.97e-05 Isoheptadecanoyllipoteichoic acid (n=24), linked, D-alanine substituted + 4.02e-05 Isotetradecanoyllipoteichoic acid (n=24), linked, D-alanine substituted + 4.01e-05 Isopentadecanoyllipoteichoic acid (n=24), linked, D-alanine substituted + 3.99e-05 Isohexadecanoyllipoteichoic acid (n=24), linked, D-alanine substituted <=> Isobranched, D-alanine lipoteichoic acid | not balanced as written (MI:C:16.970/H:30.944/N:1.996/O:7.975/P:0.996/R:1/S:1|CI:-0.996)
rxn12482 | Anteisobranched, D-alanine lipoteichoic acid synthesis | 7.94e-05 Anteisoheptadecanoyllipoteichoic acid (n=24), linked, D-alanine substituted + 8.01e-05 Anteisopentadecanoyllipoteichoic acid (n=24), linked, D-alanine substituted <=> Anteisobranched, D-alanine lipoteichoic acid | not balanced as written (MI:C:5.970/H:10.944/N:-0.004/O:1.975/P:-0.004|CI:-0.996)
rxn12496 | cofactor assembly | 0.07 NAD + 0.07 NADP + 0.08 CoA + 0.07 FAD + 0.08 Pyridoxal phosphate + 0.08 S-Adenosyl-L-methionine + 0.08 Heme + 0.07 FMN + 0.08 TPP + 0.08 Tetrahydrofolate + 0.08 Siroheme + 0.08 Bactoprenyl diphosphate + 0.08 Ubiquinone-8 <=> 0.61 generic cofactor molecule (mass) | not balanced as written (CPDFORMERROR)
rxn12500 | Tricarballylate oxidase | Ubiquinone-8 + tricarballylate => cis-Aconitate + Ubiquinol-8 | BiGG TCBO; also called tricarballylate dehydrogenase
rxn12634 | methionyl aminopeptidase | H2O + gly-glu-L <=> L-Glutamate + Glycine | BiGG AMPEP10, MEAMP1(gly-glu)
rxn12636 | methionyl aminopeptidase | H2O + H+ + met-L-ala-L <=> L-Alanine + L-Methionine | BiGG MEAMP1(met-ala); also called aminopeptidase
rxn12638 | methionyl aminopeptidase | H2O + gly-pro-L <=> Glycine + L-Proline | BiGG MEAMP1(gly-pro-L); also called aminopeptidase; gly-pro-L aminopeptidase
rxn12640 | methionyl aminopeptidase | H2O + ala-L-glu-L <=> L-Glutamate + L-Alanine | BiGG MEAMP1(ala-glu); also called aminopeptidase
rxn12644 | methionyl aminopeptidase | H2O + ala-L-Thr-L <=> L-Alanine + L-Threonine | BiGG MEAMP1(ala-thr); also called ala-L-Thr-L aminopeptidase; aminopeptidase
rxn12645 | methionyl aminopeptidase | H2O + gly-asn-L <=> Glycine + L-Asparagine | BiGG MEAMP1(gly-asn); also called aminopeptidase; gly-asn-L aminopeptidase
rxn12661 | glutamine-N5 methyltransferase | S-Adenosyl-L-methionine + L-Glutamine <=> S-Adenosyl-homocysteine + H+ + N5-Methyl-L-glutamine
rxn12662 | glutamyl-tRNA(Gln) amidotransferase | H2O + ATP + L-Glutamine + L-Glutamyl-tRNA-Glu <=> ADP + Phosphate + L-Glutamate + H+ + Gln-tRNA(Gln)
rxn12667 | UDP-glucosyltransferase (monoglucosyl) | UDP-glucose + 1,2-Diacyl-sn-glycerol <=> UDP + H+ + m12dg_BS | not balanced as written (MI:C:4025/H:7656/O:990/R:-2)
rxn12668 | UDP-glucosyltransferase (diglucosyl) | UDP-glucose + m12dg_BS <=> UDP + H+ + d12dg_BS | not balanced as written (MI:C:594/H:990/O:495)
rxn12669 | UDP-glucosyltransferase (triglucosyl) | UDP-glucose + d12dg_BS <=> UDP + H+ + t12dg_BS | not balanced as written (MI:C:594/H:990/O:495)
rxn12675 | coniferyl-alcohol dehydrogenase | NAD + Coniferol <=> NADH + H+ + Ferulaldehyde | dG'0 3.7 +/- 0.5 kcal/mol (eQuilibrator)
rxn12682 | S-sulfo-L-cysteine sulfite lyase | 2 GSH + S-sulfocysteine <=> Sulfite + L-Cysteine + Oxidized glutathione | BiGG SCYSSL
rxn12706 | Gallic acid dioxygenase | O2 + Gallate <=> 2 H+ + 4-oxalomesaconate (keto form)
rxn12741 | Cadaverine aminotranferase | 2-Oxoglutarate + Cadaverine <=> H2O + L-Glutamate + Piperideine
rxn12744 | D-Lysine:pyruvate aminotransferase | Pyruvate + D-Lysine <=> D-Alanine + 2-Oxo-6-aminocaproate
rxn12747 | Nicotinic acid 6-Hydroxylase | 0.5 O2 + Niacin => 6-Hydroxynicotinate
rxn12751 | Peptidoglycan subunit synthesis P.putida KT2440 | Undecaprenyl-diphospho-N-acetylmuramoyl--N-acetylglucosamine-L-ala-D-glu-meso-2-6-diaminopimeloyl-D-ala-D-ala <=> H+ + Bactoprenyl diphosphate + Peptidoglycan subunit of P.putida KT2440
rxn12752 | 3-Hydroxyacyl ACP:CoA Transacylase | CoA + (R)-3-Hydroxydecanoyl-[acyl-carrier protein] <=> ACP + (R)-Hydroxydecanoyl-CoA
rxn12753 | 3-Hydroxyacyl ACP:CoA Transacylase | CoA + H+ + D-3-Hydroxydodecanoyl-[acp] <=> ACP + (R)-3-Hydroxydodecanoyl-CoA | not balanced as written (CI:-1)
rxn12754 | 3-Hydroxyacyl ACP:CoA Transacylase | CoA + H+ + (R)-3-hydroxy-cis-dodec-5-enoyl-[acyl-carrier protein] <=> ACP + (R)-Hydroxydodecanoyl-5-en-CoA | not balanced as written (CI:-2)
rxn12755 | 3-Hydroxyacyl ACP:CoA Transacylase | CoA + H+ + HMA <=> ACP + (R)-3-hydroxytetradecanoyl-coa | not balanced as written (CI:-2)
rxn12756 | 3-Hydroxyacyl ACP:CoA Transacylase | CoA + H+ + (R)-3-hydroxy-cis-myristol-7-eoyl-[acyl-carrier protein] <=> ACP + (R)-3-hydroxy-cis-myristol-7-eoyl-CoA | not balanced as written (CI:-2)
rxn12757 | 3-Hydroxyacyl ACP:CoA Transacylase | CoA + H+ + D-3-Hydroxyhexanoyl-[acp] <=> ACP + (R)-Hydroxyhexanoyl-CoA | not balanced as written (CI:-1)
rxn12758 | 3-Hydroxyacyl ACP:CoA Transacylase | CoA + (R)-3-Hydroxyoctanoyl-[acyl-carrier protein] <=> ACP + (R)-Hydroxyoctanoyl-CoA
rxn12759 | Poly-(3-hydroxyalkanoate) depolymerase | CoA + C10:0-Medium-chain length Polyhydroxyalkanoate. <=> Medium-chain length Polyhydroxyalkanoate growing. + (R)-Hydroxydecanoyl-CoA | also called Poly-(3-hydroxyalkanoate) polymerase
rxn12760 | Poly-(3-hydroxyalkanoate) depolymerase | CoA + C12:0-Medium-chain length Polyhydroxyalkanoate. <=> Medium-chain length Polyhydroxyalkanoate growing. + (R)-3-Hydroxydodecanoyl-CoA | also called Poly-(3-hydroxyalkanoate) polymerase
rxn12761 | Poly-(3-hydroxyalkanoate) depolymerase | CoA + C12:1-Medium-chain length Polyhydroxyalkanoate. <=> Medium-chain length Polyhydroxyalkanoate growing. + (R)-Hydroxydodecanoyl-5-en-CoA | also called Poly-(3-hydroxyalkanoate) polymerase
rxn12762 | Poly-(3-hydroxyalkanoate) depolymerase | CoA + C14:0-Medium-chain length Polyhydroxyalkanoate. <=> Medium-chain length Polyhydroxyalkanoate growing. + (R)-3-hydroxytetradecanoyl-coa | also called Poly-(3-hydroxyalkanoate) polymerase
rxn12763 | Poly-(3-hydroxyalkanoate) depolymerase | CoA + C14:1-Medium-chain length Polyhydroxyalkanoate. <=> Medium-chain length Polyhydroxyalkanoate growing. + (R)-3-hydroxy-cis-myristol-7-eoyl-CoA | also called Poly-(3-hydroxyalkanoate) polymerase
rxn12764 | Poly-(3-hydroxyalkanoate) depolymerase | CoA + C6:0-Medium-chain length Polyhydroxyalkanoate <=> Medium-chain length Polyhydroxyalkanoate growing. + (R)-Hydroxyhexanoyl-CoA | also called Poly-(3-hydroxyalkanoate) polymerase
rxn12765 | Poly-(3-hydroxyalkanoate) depolymerase | CoA + C8:0-Medium-chain length Polyhydroxyalkanoate. <=> Medium-chain length Polyhydroxyalkanoate growing. + (R)-Hydroxyoctanoyl-CoA | also called Poly-(3-hydroxyalkanoate) polymerase
rxn12766 | PHA plus | C10:0-Medium-chain length Polyhydroxyalkanoate. + C12:0-Medium-chain length Polyhydroxyalkanoate. + C6:0-Medium-chain length Polyhydroxyalkanoate + C8:0-Medium-chain length Polyhydroxyalkanoate. <=> Medium-chain length Polyhydroxyalkanoate (Total)
rxn12772 | 1,2-Dihydroxy-1,2-dihydrophenylacetyl-CoA Hydratase/Isomerase/Ketothiolase complex | 2 H2O + CoA + 1,2-Dihydroxy-1,2-dihydrophenylacetyl-CoA <=> Acetyl-CoA + H+ + (3S)-3-Hydroxyadipyl-CoA + H2
rxn12773 | 3-hydroxyadipyl-CoA dehydrogenase | 3-Oxoadipyl-CoA + H2 => (3S)-3-Hydroxyadipyl-CoA | dG'0 11.5 +/- 1.7 kcal/mol (dGPredictor)
rxn12776 | Phenylacetyl-CoA oxygenase/reductase | O2 + Phenylacetyl-CoA + H2 <=> 1,2-Dihydroxy-1,2-dihydrophenylacetyl-CoA
rxn12779 | FMNH2-dependent monooxygenase (pentanesulfonate) | O2 + FMNH2 + pentanesulfonate => H2O + FMN + Sulfite + pentanal
rxn12824 | Heme D synthase | 2 H+ + Heme D => 2 H2O + Heme | not balanced as written (CI:4)
rxn12825 | Heme A synthase | H2O + hemeO <=> 4 H+ + hemeA | BiGG HEMEAS; not balanced as written (CI:4)
rxn12853 | Acyl carrier protein, mitochondrial | NADH + Ubiquinone-9 => NAD + Ubiquinol-6 | BiGG ACP1, NDI1; also called Acyl carrier protein; not balanced as written (MI:C:-15/H:-23|CI:1)
rxn12854 | 5',5'''-P-1,P-4-tetraphosphate phosphorylase | H2O + Phosphate + AppppA => ADP + GTP + 3 H+ | BiGG APA1_1; not balanced as written (CI:-2)
rxn12855 | Sterol O-acyltransferase 1 | Ergosterol + Acyl-CoA <=> CoA + ergosterol-ester | BiGG ARE1, ARE2
rxn12856 | Acetylglutamate kinase | ATP + H+ + N-Acetyl-L-glutamate <=> ADP + N-acetyl-L-gamma-glutamyl-phosphate | BiGG ARG5_1; not balanced as written (CPDFORMERROR)
rxn12857 | N-acetyl-gamma-glutamyl-phosphate reductase | NADPH + N-acetyl-L-gamma-glutamyl-phosphate <=> NADP + Phosphate + 2-Acetamido-5-oxopentanoate | BiGG ARG5_2; not balanced as written (CPDFORMERROR)
rxn12858 | Aureobasidin A resistance protein | Ceramide + 1-Phosphatidyl-myo-inositol <=> inositol-phosphoryl-D-ceramide | BiGG AUR1_1; not balanced as written (CPDFORMERROR)
rxn12859 | Aureobasidin A resistance protein | Ceramide II + 1-Phosphatidyl-myo-inositol <=> inositol-phosphoryl-P-ceramide | BiGG AUR1_2; not balanced as written (CPDFORMERROR)
rxn12866 | NADPH-dependent 1-acyldihydroxyacetone phosphate reductase | NADP + 4 H+ + Acylglycerone phosphate <=> NADPH + 1-Acyl-sn-glycerol 3-phosphate | BiGG AYR1; not balanced as written (MI:C:17/H:32/R:-1|CI:-5)
rxn12867 | Glucan 1,3-beta-glucosidase | H2O + 1,3-beta-Glucan <=> D-Glucose + 1,3-beta-D-Glucan(n-1) | BiGG BGL2, EXG1, EXG2, SPR1; not balanced as written (MI:C:12/H:22/O:11/R:-2)
rxn12868 | Biotin synthase | H2O + ATP + 2 NAD + H2S + Dethiobiotin => 2 NADH + PPi + AMP + 2 H+ + BIOT | BiGG BIO2
rxn12877 | Model-specific reaction, used to group lipid formation for biomass production (carbon limited) | 0.005603 Ergosterol + 3.2e-05 Lanosterol + 0.000114 Fecosterol + 1.5e-05 Zymosterol + 0.000125 5,7,22,24(28)-Ergostatetraenol + 0.000373 ps_BS + 0.000697 Phosphatidylethanolamine + 0.002884 Lecithin + 0.000781 Triglyceride + 0.001531 1-Phosphatidyl-myo-inositol + 9.6e-05 Episterol + 5.6e-05 4,4-dimethylzymosterol + 0.000812 ergosterol-ester + 6.6e-05 inositol-mannose-P-inositol-P-D-ceramide + 0.000351 inositol-mannose-P-inositol-P-P-ceramide + 0.000206 acyl-acid <=> lipids | BiGG CLIPIDS; not balanced as written (CPDFORMERROR)
rxn12878 | Hexaprenyldihydroxybenzoate methyltransferase, mitochondrial | S-Adenosyl-L-methionine + 3-Demethylubiquinone-9 => S-Adenosyl-homocysteine + Ubiquinol-6 | BiGG COQ3; also called Hexaprenyldihydroxybenzoate methyltransferase; not balanced as written (MI:C:-15/H:-22)
rxn12879 | Ubiquinone biosynthesis methyltransferase COQ5, mitochondrial | S-Adenosyl-L-methionine + 2-nonaprenyl-6-methoxy-1,4-benzoquinone <=> S-Adenosyl-homocysteine + H+ + 2-nonaprenyl-3-methyl-6-methoxy-1,4-benzoquinone | BiGG COQ5; also called Ubiquinone biosynthesis methyltransferase COQ5
rxn12880 | Ubiquinone biosynthesis monooxygenase COQ6 | O2 + 2-nonaprenyl-3-methyl-6-methoxy-1,4-benzoquinone => 3-Demethylubiquinone-9 | BiGG COQ6; not balanced as written (MI:H:-1/O:-1|CI:-1)
rxn12881 | Carbamoyl-phosphate synthase arginine-specific large chain | 2 H2O + 2 ATP + CO2 + L-Glutamine <=> 2 ADP + Phosphate + L-Glutamate + 3 H+ + Carbamoylphosphate | BiGG CPA2, URA2_2
rxn12882 | Mannosyl phosphorylinositol ceramide synthase regulatory protein CSG2 | GDP-mannose + inositol-phosphoryl-D-ceramide <=> GDP + mannose-inositol-P-D-ceramide | BiGG CSG2_1, SUR1_1; not balanced as written (CPDFORMERROR)
rxn12883 | Mannosyl phosphorylinositol ceramide synthase regulatory protein CSG2 | GDP-mannose + inositol-phosphoryl-P-ceramide <=> GDP + mannose-inositol-P-P-ceramide | BiGG CSG2_2, SUR1_2; not balanced as written (CPDFORMERROR)
rxn12885 | Delta(3,5)-Delta(2,4)-dienoyl-CoA isomerase | trans-3-C16-CoA <=> trans-2-C16-CoA | BiGG DCI1_1, ECI1_1; not balanced as written (CPDFORMERROR)
rxn12886 | Delta(3,5)-Delta(2,4)-dienoyl-CoA isomerase | trans-3-C18-CoA <=> trans-2-C18-CoA | BiGG DCI1_2, ECI1_2; not balanced as written (CPDFORMERROR)
rxn12887 | Delta(3,5)-Delta(2,4)-dienoyl-CoA isomerase | trans-3-C14-CoA <=> trans-2-C14-CoA | BiGG DCI1_3, ECI1_3; not balanced as written (CPDFORMERROR)
rxn12888 | Delta(3,5)-Delta(2,4)-dienoyl-CoA isomerase | trans-3,5-C14-CoA <=> trans-2,4-C14-CoA | BiGG DCI1_4; not balanced as written (CPDFORMERROR)
rxn12889 | Delta(3,5)-Delta(2,4)-dienoyl-CoA isomerase | trans-3,5-C16-CoA <=> trans-2,4-C16-CoA | BiGG DCI1_5; not balanced as written (CPDFORMERROR)
rxn12890 | Delta(3,5)-Delta(2,4)-dienoyl-CoA isomerase | trans-3,5-C18-CoA <=> trans-2,4-C18-CoA | BiGG DCI1_6; not balanced as written (CPDFORMERROR)
rxn12891 | Asparaginyl-tRNA synthetase, cytoplasmic | ATP + L-Asparagine + tRNA <=> PPi + AMP + H+ + Asn-tRNA(Asn) | BiGG DED81; also called Asparaginyl-tRNA synthetase,
rxn12892 | Dimethyladenosine transferase | S-Adenosyl-L-methionine + 2-nonaprenyl-6-hydroxyphenol <=> S-Adenosyl-homocysteine + 2-nonaprenyl-6-methoxyphenol | BiGG DIM1; not balanced as written (CPDFORMERROR)